LINC00523 (Homo sapiens): relations recorded in Comparative Toxicogenomics Database
This database curates links between chemicals and genes. Its gene-to-gene pairs are inferred by rule, often only because both genes are linked to the same chemical, so the cited papers may not show a direct effect.

LINC00523 has its state changed by AQP7 [PMID 11972053, 32406909]; AQP9 [PMID 11972053, 19341753, 32406909]; AS3MT [PMID 28537708, 32406909]; CTSL [PMID 23968587, 32406909]; GSTO1 [PMID 16930657, 32406909]; PNP [PMID 12928150, 19248796, 32406909]; SLCO1B1 [PMID 16479312, 32406909].
LINC00523 is affected by Aflatoxin B2 alpha [PMID 30157460]; Resveratrol [PMID 23557933]; arsenite(3-) [PMID 32406909]; benzo[a]pyrene [PMID 27901495, 30157460]; valproic acid [PMID 29154799].
LINC00523 is in a complex with G3BP1.